MNXR120142: reaction in the MetaNetX namespace

Reaction: L-threonine + a lineolate-L-ornithine-L-threonine-trans-hydroxy-L-proline-3-hydroxy-L-homotyrosyl-[acp] + ATP = a lineolate-L-ornithine-L-threonine-trans-hydroxy-L-proline-3-hydroxy-L-homotyrosine-L-threonyl-[acp] + H(+) + ADP + phosphate
Mass and charge balanced.
Compounds:
- L-threonine (MNXM142; chebi:57926), C4H9NO3, charge 0, SMILES C[C@@H](O)[C@H]([NH3+])C(=O)[O-]
- a lineolate-L-ornithine-L-threonine-trans-hydroxy-L-proline-3-hydroxy-L-homotyrosyl-[acp] (MNXM147787; metacycM:CPD-17744), C56H91N8O17PS*2, charge 0, SMILES [*]N[C@@H](COP(=O)([O-])OCC(C)(C)[C@@H](O)C(=O)NCCC(=O)NCCSC(=O)[C@@H](NC(=O)[C@@H]1C[C@@H](O)CN1C(=O)[C@@H](NC(=O)C(CCC[NH3+])NC(=O)CCCCCCC/C=C\C/C=C\CCCCC)[C@@H](C)O)[C@@H](O)CC1=CC=C(O)C=C1)C([*])=O
- ATP (MNXM3; chebi:30616), C10H12N5O13P3, charge -4, SMILES NC1=NC=NC2=C1N=CN2[C@@H]1O[C@H](COP(=O)([O-])OP(=O)([O-])OP(=O)([O-])[O-])[C@@H](O)[C@H]1O
- a lineolate-L-ornithine-L-threonine-trans-hydroxy-L-proline-3-hydroxy-L-homotyrosine-L-threonyl-[acp] (MNXM148319; metacycM:CPD-17746), C60H98N9O19PS*2, charge 0, SMILES [*]N[C@@H](COP(=O)([O-])OCC(C)(C)[C@@H](O)C(=O)NCCC(=O)NCCSC(=O)[C@@H](NC(=O)[C@@H](NC(=O)[C@@H]1C[C@@H](O)CN1C(=O)[C@@H](NC(=O)C(CCC[NH3+])NC(=O)CCCCCCC/C=C\C/C=C\CCCCC)[C@@H](C)O)[C@@H](O)CC1=CC=C(O)C=C1)[C@@H](C)O)C([*])=O
- H(+) (MNXM1; mnx:PROTON), H, charge 1, SMILES [H+]
- ADP (MNXM40333; chebi:456216), C10H12N5O10P2, charge -3, SMILES NC1=NC=NC2=C1N=CN2[C@@H]1O[C@H](COP(=O)([O-])OP(=O)([O-])[O-])[C@@H](O)[C@H]1O
- phosphate (MNXM9; chebi:43474), HO4P, charge -2, SMILES [H]OP(=O)([O-])[O-]
EC numbers: 6.3.2

The same reaction in each source database:
- MetaCyc RXN-16504: a lineolate-L-ornithine-L-threonine-trans-hydroxy-L-proline-3-hydroxy-L-homotyrosyl-[acp] + L-threonine + ATP => a lineolate-L-ornithine-L-threonine-trans-hydroxy-L-proline-3-hydroxy-L-homotyrosine-L-threonyl-[acp] + ADP + phosphate + H+
- ModelSEED rxn48505: ATP + L-Threonine + CPD-17744 = ADP + Phosphate + H+ + CPD-17746
